# fenbendazole,[reduced NADPH---hemoprotein reductase]:oxygen oxidoreductase (4'-hydroxylating)
KEGG reaction R12071

[Equation]
Fenbendazole + [Reduced NADPH---hemoprotein reductase] + Oxygen <=> 4'-Hydroxyfenbendazole + [Oxidized NADPH---hemoprotein reductase] + H2O

[Compounds]
H2O (C00001, H2O)
Oxygen (C00007, O2)
[Reduced NADPH---hemoprotein reductase] (C03024)
[Oxidized NADPH---hemoprotein reductase] (C03161)
Fenbendazole (C21876, C15H13N3O2S)
4'-Hydroxyfenbendazole (C21884)

[Substrate-product pairs]
Fenbendazole / 4'-Hydroxyfenbendazole (RC00490)

[Enzymes]
fenbendazole monooxygenase (4'-hydroxylating) (EC 1.14.14.75)

[Cross-references]
RHEA: 56295
